Organism: Bifidobacterium longum subsp. infantis (strain ATCC 15697 / DSM 20088 / JCM 1222 / NCTC 11817 / S12)

Sub-pathway: L-leucine from 3-methyl-2-oxobutanoate
Step 1 of 4: 2-isopropylmalate synthase, gene leuA (Blon_0170), UniProt B7GT76, EC 2.3.3.13
  3-methyl-2-oxobutanoate + acetyl-CoA + H2O = (2S)-2-isopropylmalate + CoA + H(+) [RHEA:21524]
  Cofactors: Mg(2+)
  Location: Cytoplasm
  Function: Catalyzes the condensation of the acetyl group of acetyl-CoA with 3-methyl-2-oxobutanoate (2-ketoisovalerate) to form 3-carboxy-3-hydroxy-4-methylpentanoate (2-isopropylmalate).
  Evidence for the pathway: by sequence model
Step 2 of 4: 3-isopropylmalate dehydratase large subunit, gene leuC (Blon_2325), UniProt B7GNM7, EC 4.2.1.33
  (2R,3S)-3-isopropylmalate = (2S)-2-isopropylmalate [RHEA:32287]
  Cofactors: [4Fe-4S] cluster
  Function: Catalyzes the isomerization between 2-isopropylmalate and 3-isopropylmalate, via the formation of 2-isopropylmaleate.
  Evidence for the pathway: by sequence model
Step 2 of 4: 3-isopropylmalate dehydratase small subunit, gene leuD (Blon_2324), UniProt B7GNM6, EC 4.2.1.33
  (2R,3S)-3-isopropylmalate = (2S)-2-isopropylmalate [RHEA:32287]
  Evidence for the pathway: by sequence model
Step 3 of 4: 3-isopropylmalate dehydrogenase, gene leuB (Blon_2070), UniProt B7GUI8, EC 1.1.1.85
  (2R,3S)-3-isopropylmalate + NAD(+) = 4-methyl-2-oxopentanoate + CO2 + NADH [RHEA:32271]
  Cofactors: Mg(2+), Mn(2+)
  Location: Cytoplasm
  Evidence for the pathway: by sequence model

Pathway: L-leucine biosynthesis (amino-acid biosynthesis) in Bifidobacterium longum subsp. infantis (strain ATCC 15697 / DSM 20088 / JCM 1222 / NCTC 11817 / S12).
